MNXR143416: reaction in the MetaNetX namespace

Reaction: alpha,alpha-trehalose (MNXM1364185) + 2 octadecanoate (MNXM236) + Tri-methyl lignoceric acid (MNXM7837) = Tri-acyl trehalose (MNXM9169) + 3 H2O (WATER)
Not balanced or not checked.
Compounds:
- alpha,alpha-trehalose (MNXM1364185; chebi:16551), C12H22O11, charge 0, SMILES OC[C@H]1O[C@H](O[C@H]2O[C@H](CO)[C@@H](O)[C@H](O)[C@H]2O)[C@H](O)[C@@H](O)[C@@H]1O
- octadecanoate (MNXM236; chebi:25629), C18H35O2, charge -1, SMILES CCCCCCCCCCCCCCCCCC(=O)[O-]
- Tri-methyl lignoceric acid (MNXM7837; biggM:tmlgnc)
- Tri-acyl trehalose (MNXM9169; biggM:triat)
- H2O (WATER; mnx:WATER), H2O, charge 0, SMILES [H]O[H]

The same reaction in each source database:
- BiGG TRIATS: 3 H2O H2O + Tri-acyl trehalose = 3 H+ + 2 Octadecanoate (n-C18:0) + Trehalose + Tri-methyl lignoceric acid
